microRNA: sja-miR-71a
Species: Homo sapiens
Database: miRTarBase
Content: experimentally tested microRNA to target interactions; genes are those of the organism named

Repressed targets with strong evidence (1):
- SEMA4D (semaphorin 4D): Luciferase reporter assay, Western blotting, qRT-PCR; PMID 32944173
